WNT signaling (SPIKE map) (part 1 of 6)

Organism: Homo sapiens

Wnt proteins are secreted lipid-modified glycoproteins that are required for basic developmental processes, such as cell-fate specification, progenitor-cell proliferation and the control of asymmetric cell division, in many different species and organs. There are at least three different Wnt pathways: the canonical pathway, (right), the Wnt/Ca2+ pathway (up-left) and the planar cell polarity (PCP) pathway (down-left). In the canonical Wnt pathway, the major effect of Wnt ligand binding to the receptors of the Frizzled and lipoprotein receptor-related protein (Lrp) families is the stabilization of cytoplasmic beta-catenin through inhibition of the beta-catenin degradation complex. Beta-catenin is then enters to the nucleus, activating Wnt-regulated genes (e.g., MYC) through its interaction with TCF (T-cell factor) family transcription factors and concomitant recruitment of coactivators. WNT/Ca2+ signaling is mediated through G proteins and phospholipases and leads to transient increases in cytoplasmic free calcium that subsequently activate the kinase PKC (protein kinase C) and CAMKII (calcium calmodulin mediated kinase II) and the phosphatase calcineurin. The WNT/Ca2+ pathway regulate the ventral cell fates, inhibit the dorsal axis formation, and mediate tissue separation and cell movements during gastrulation. Planar cell polarity (PCP) signaling leads to the activation of the small GTPases RHOA (RAS homologue gene-family member A) and RAC1, which activate the stress kinase JNK (Jun N-terminal kinase) and ROCK1 (RHO-associated coiled-coil-containing protein kinase 1) leading to the remodeling of the cytoskeleton and changes in cell adhesion and motility. The PCP pathway is crucial during major developmental processes like the convergent extension, neural tube closure, eyelid closure, hair bundle orientation in inner ear sensory cells, and hair follicle orientation in the skin.

Compartments: SPIKE_cell

Species
- Active_JUN: GeneID 3725
- Active_LRP6: GeneID 4040
- Active_STAT3: GeneID 6774
- Active_F2R: GeneID 2149
- Active_SCRIB: GeneID 23513
- Active_ESR1: GeneID 2099
- Active_MAP2K4: GeneID 6416
- Active_FZD1: GeneID 8321
- Active_FZD4: GeneID 8322
- Active_SENP2: GeneID 59343
- Active_FZD7: GeneID 8324
- Active_LEF1: GeneID 51176
- Active_CREBBP: GeneID 1387
- Active_INVS: GeneID 27130
- Active_SET: GeneID 6418
- Active_ATF2: GeneID 1386
- Active_PRICKLE1: GeneID 144165
- Active_MIR27A: GeneID 407018
- Active_MARK2: GeneID 2011
- Active_ROR2: GeneID 4920
- Active_SIX3: GeneID 6496
- Active_ROCK1: GeneID 6093
- Active_CTBP1: GeneID 1487
- Active_MMP2: GeneID 4313
- Active_HIPK1: GeneID 204851
- Active_ANKRD6: GeneID 22881
- Active_ARHGEF7: GeneID 8874
- Active_MAP3K4: GeneID 4216
- Active_CER1: GeneID 9350
- Active_PI4K2A: GeneID 55361
- Active_MAP3K7: GeneID 6885
- Active_AES: GeneID 166
- Active_WNT11: GeneID 7481
- Active_AKT1: GeneID 207
- Active_PIP5K1A: GeneID 8394
- Active_WNT10B: GeneID 7480
- Active_ARRB2: GeneID 409
- Active_MUSK: GeneID 4593
- Active_ARRB1: GeneID 408
- Active_AXIN1: GeneID 8312
- Active_ARHGEF19: GeneID 128272
- Active_NDP: GeneID 4693
- Active_MYC: GeneID 4609
- Active_PFN1: GeneID 5216
- Active_SOX17: GeneID 64321
- Active_PFN2: GeneID 5217
- Active_PTK7: GeneID 5754
- Active_SMURF1: GeneID 57154
- Active_CCDC88C: GeneID 440193
- Active_CSNK1A1: GeneID 1452
- Active_CSNK1E: GeneID 1454
- Active_FLNA: GeneID 2316
- Active_GNA13: GeneID 10672
- Active_GNB2: GeneID 2783
- Active_ERG: GeneID 2078
- Active_PARD6B: GeneID 84612
- Active_NET1: GeneID 10276
- Active_CTNND1: GeneID 1500
- Active_SIAH1: GeneID 6477
- Active_PXN: GeneID 5829
- Active_RHOU: GeneID 58480
- Active_CCND1: GeneID 595
- Active_NLK: GeneID 51701
- Active_CSRP1: GeneID 1465
- Active_MIR135B: GeneID 442891
- Active_APC: GeneID 324
- Active_PIAS4: GeneID 51588
- Active_PAK1: GeneID 5058
- Active_GNAO1: GeneID 2775
- Active_DAAM1: GeneID 23002
- Active_DIXDC1: GeneID 85458
- Active_ARHGEF2: GeneID 9181
- Active_FRAT1: GeneID 10023
- Active_SDC4: GeneID 6385
- Active_NFATC2: GeneID 4773
- Active_CDC42: GeneID 998
- Active_CDH1: GeneID 999
- Active_PAX8: GeneID 7849
- Active_PARD6A: GeneID 50855
- Active_SOX4: GeneID 6659
- Active_TSC2: GeneID 7249
- Active_CDX4: GeneID 1046
- Active_SNAI2: GeneID 6591
- Active_WIF1: GeneID 11197
- Active_MIRLET7E: GeneID 406887
- Active_PORCN: GeneID 64840
- Active_ARHGEF18: GeneID 23370
- Active_RHOA: GeneID 387
- Active_RYK: GeneID 6259
- Active_NXN: GeneID 64359
- Active_SCYL2: GeneID 55681
- Active_MIR96: GeneID 407053
- Active_MAGED1: GeneID 9500
- Active_WNT3A: GeneID 89780
- Active_DVL3: GeneID 1857
- Active_EFNB1: GeneID 1947
- Active_MIR200A: GeneID 406983
- Active_PAX2: GeneID 5076
- Active_DVL2: GeneID 1856
- Active_CXXC5: GeneID 51523
- Active_DKK1: GeneID 22943
- Active_CXXC4: GeneID 80319
- Active_DVL1: GeneID 1855
- Active_SOST: GeneID 50964
- Active_GRB2: GeneID 2885
- Active_MTA1: GeneID 9112
- Active_WNT4: GeneID 54361
- Active_SMAD3: GeneID 4088
- Active_RAC1: GeneID 5879
- Active_SIRT1: GeneID 23411
- Active_SMAD2: GeneID 4087
- Active_MIR34A: GeneID 407040
- Active_TCF7L2: GeneID 6934
- Active_DAB2: GeneID 1601
- Active_WNT1: GeneID 7471
- Active_MAPK8: GeneID 5599
- Active_CALCOCO1: GeneID 57658
- Active_DLG4: GeneID 1742
- Active_EP300: GeneID 2033
- Active_WNT7A: GeneID 7476
- Active_GSK3B: GeneID 2932
- Active_WNT8A: GeneID 7478
- Active_WNT5A: GeneID 7474
- Active_WNT6: GeneID 7475
- Active_CTNNB1: GeneID 1499
- Active_KREMEN2: GeneID 79412
- Active_PPP2CA: GeneID 5515
- Active_MMP14: GeneID 4323
- Active_NKD1: GeneID 85407
- Active_FZD5: GeneID 7855
- Active_MIR184: GeneID 406960
- Active_WWOX: GeneID 51741
- Active_TP53: GeneID 7157
- Active_RANBP2: GeneID 5903
- Active_LRRK2: GeneID 120892
- Active_IGF2BP1: GeneID 10642
- Active_BRD7: GeneID 29117
- Active_KREMEN1: GeneID 83999
- Active_FZD2: GeneID 2535
- Active_PARD3: GeneID 56288
- Active_MYL12A: GeneID 10627
- Active_MYL5: GeneID 4636
- Active_MYL10: GeneID 93408
- Active_MYL12B: GeneID 103910
- Active_MYL7: GeneID 58498
- Active_NKD2: GeneID 85409
- Active_SFRP1: GeneID 6422
- Active_SFRP2: GeneID 6423
- Active_SFRP4: GeneID 6424
- Active_SFRP5: GeneID 6425
- Active_FRZB: GeneID 2487
- Active_LRP5: GeneID 4041
- Active_CALML3: GeneID 810
- Active_CALML5: GeneID 51806
- Active_CALML4: GeneID 91860
- Active_CALML6: GeneID 163688
- Active_CALM1: GeneID 801
- Active_CALM2: GeneID 805
- Active_CALM3: GeneID 808
- Active_DACT1: GeneID 51339
- Active_DACT2: GeneID 168002
- Active_DACT3: GeneID 147906
- Active_FZD3: GeneID 7976
- Active_FZD6: GeneID 8323
- Active_FZD8: GeneID 8325
- Active_FZD9: GeneID 8326
- Active_FZD10: GeneID 11211
- Active_ACTB: GeneID 60
- Active_ACTA1: GeneID 58
- Active_ACTA2: GeneID 59
- Active_ACTBL2: GeneID 345651
- Active_ACTC1: GeneID 70
- Active_ACTG1: GeneID 71
- Active_ACTG2: GeneID 72
- Active_PARD6G: GeneID 84552
- Active_PRKCB: GeneID 5579
- Active_PRKCE: GeneID 5581
- Active_PRKCD: GeneID 5580
- Active_PRKCA: GeneID 5578
- Active_PRKCZ: GeneID 5590
- Active_PRKCQ: GeneID 5588
- Active_PRKCH: GeneID 5583
- Active_PRKCI: GeneID 5584
- Active_PRKCG: GeneID 5582
- Active_PKN1: GeneID 5585
- Active_PRKD1: GeneID 5587
- Active_PRKD3: GeneID 23683
- Active_PKN2: GeneID 5586
- Active_ZMYND8: GeneID 23613
- Active_PRKCSH: GeneID 5589
- Active_SMAD4: GeneID 4089
- Active_SMAD1: GeneID 4086
- Active_SMAD5: GeneID 4090
- Active_SMAD9: GeneID 4093
- Active_SMAD6: GeneID 4091
- Active_SMAD7: GeneID 4092
- Active_GNB1: GeneID 2782
- Active_GNB3: GeneID 2784
- Active_GNB4: GeneID 59345
- Active_GNG10: GeneID 2790
- Active_GNG2: GeneID 54331
- Active_GNG11: GeneID 2791
- Active_GNG3: GeneID 2785
- Active_GNG4: GeneID 2786
- Active_GNG7: GeneID 2788
- Active_GNG8: GeneID 94235
- Active_GNG5: GeneID 2787
- Active_GNG12: GeneID 55970
- Active_GNG13: GeneID 51764
- Active_GNGT1: GeneID 2792
- Active_GNGT2: GeneID 2793
- Active_GNAS: GeneID 2778
- Active_GNAL: GeneID 2774
- Active_GNAZ: GeneID 2781
- Active_GNAT2: GeneID 2780
- Active_GNAT3: GeneID 346562
- Active_GNAI1: GeneID 2770
- Active_GNAI3: GeneID 2773
- Active_GNAI2: GeneID 2771
- Active_GNAT1: GeneID 2779
- Active_GNAQ: GeneID 2776
- Active_GNA14: GeneID 9630
- Active_GNA11: GeneID 2767
- Active_GNA15: GeneID 2769
- Active_GNA12: GeneID 2768
- Active_SMURF2: GeneID 64750
- Active_CSNK1A1L: GeneID 122011
- Active_CSNK1D: GeneID 1453
- Active_CSNK1G1: GeneID 53944
- Active_CSNK1G2: GeneID 1455
- Active_CSNK1G3: GeneID 1456
- Active_NFAT5: GeneID 10725
- Active_NFATC1: GeneID 4772
- Active_NFATC3: GeneID 4775
- Active_NFATC4: GeneID 4776
- Active_PRICKLE2: GeneID 166336
- Active_PRICKLE3: GeneID 4007
- Active_PRICKLE4: GeneID 29964
- Active_VANGL2: GeneID 57216
- Active_VANGL1: GeneID 81839
- Active_TCF7: GeneID 6932
- Active_TCF7L1: GeneID 83439
- Active_PAX1: GeneID 5075
- Active_PAX9: GeneID 5083
- Active_PAX7: GeneID 5081
- Active_PAX6: GeneID 5080
- Active_PAX5: GeneID 5079
- Active_PAX3: GeneID 5077
- Active_PAX4: GeneID 5078
- Active_PLCB1: GeneID 23236
- Active_PLCB2: GeneID 5330
- Active_PLCB3: GeneID 5331
- Active_PLCB4: GeneID 5332
- Active_PFN3: GeneID 345456
- Active_PFN4: GeneID 375189
- Active_MAPK9: GeneID 5601
- Active_MAPK10: GeneID 5602
- Active_PLCD1: GeneID 5333
- Active_PLCG1: GeneID 5335
- Active_PLCG2: GeneID 5336
- Active_PLCE1: GeneID 51196
- Active_PLCH1: GeneID 23007
- Active_PLCZ1: GeneID 89869
- Active_PLCH2: GeneID 9651
- Active_WNT16: GeneID 51384
- Active_WNT2: GeneID 7472
- Active_WNT3: GeneID 7473
- Active_WNT7B: GeneID 7477
- Active_WNT8B: GeneID 7479
- Active_WNT2B: GeneID 7482
- Active_WNT9A: GeneID 7483
- Active_WNT9B: GeneID 7484
- Active_WNT10A: GeneID 80326
- Active_WNT5B: GeneID 81029
- Diacylglycerol: symbol DAG
- inositol 1,4,5-trisphosphate : symbol IP3
- Ca_2+: symbol Ca_2_plus
- Wnt/Ca2+ pathway: symbol Wnt_Ca2_plus_pathway; fixed
- WNT/Planar Cell Polarity (PCP) PATHWAY: symbol Planar_Cell_Polarity; fixed
- WNT canonocal pathway: symbol WNT_canonical_pathway; fixed
- Actin polymerization: symbol Actin_polymerization; fixed
- Active_myosin II: symbol Active_myosin_II
- Active_beta catenin phosphrylation (pre-destruction complex): symbol Active_Axin_GSK3_; GeneID 2932; GeneID 324; GeneID 1499; GeneID 1452
- Active_myosin phosphatase: symbol Active_myosin_phosphatase
- Active_FOXO1-CEBPB: symbol Active_FOXO1_CEBPB
- Active_Catenin beta - E-cadherin: symbol Active_CTNNB1_CDH1; GeneID 1499; GeneID 999
- Active_Frizzled-LRP5/6 WNT receptor: symbol Active_FZ_LRP5_6; GeneID WEB:0002223; GeneID TAU:F-329505
- Active_Tuberous sclerosis complex: symbol Active_TSC1_TSC2; GeneID 7249
- Active_SCF-beta-TrCP complex [cytosol]: symbol Active_SCF_beta_TrCP
- Active_Caseine Kinase 2: symbol Active_CK2
- Active_KLHL12-Cullin-3 ubiquitin ligase : symbol Active_CUL3_KLHL12
- Active_Nuclear factor kappa-B: symbol Active_NFkB
- Active_WNTs-Frizzled activated complex: symbol Active_WNT_FZ; GeneID WEB:0002301; GeneID WEB:0002223; GeneID WEB:0002222
- Active_CAMK-II (A-B-G-D): symbol Active_CAMK2
- Active_AP-1 Subtype II: cJun:ATF2: symbol Active_AP_1_II; GeneID 1386; GeneID 3725
- Active_PPP3 (Calcineurin) regulatory and catalytic subunits: symbol Active_PPP3__Calcineurin_
- Active_Calcium-Calmodulin complex: symbol Active_Ca_CaM; GeneID 29108; GeneID WSC:F-000002
- Active_Protein phosphatase 2A: symbol Active_PP2A; GeneID 5515
- Active_Protein kinase, cAMP-dependent: symbol Active_PKA__PRKA_
- Active_filamentous actin: symbol Active_f_actin
- Active_LEG/TCF-BETA CATENIN: symbol Active_LEF_TCF_BETA_CATENIN; GeneID 1499; GeneID CEN:F-329940
- mysoin light chains, regulatory non muscle: symbol RLC__nonmuscle_; GeneID 10627; GeneID 4636; GeneID 93408; GeneID 103910; GeneID 58498
- Naked cuticle homologs : symbol NKD; GeneID 85407; GeneID 85409
- secreted frizzled-related proteins : symbol SFRPs; GeneID 6422; GeneID 6423; GeneID 6424; GeneID 6425; GeneID 2487
- low density lipoprotein receptor-related proteins 5/6 : symbol LRP5_6; GeneID 4040; GeneID 4041
- Calmodulin/phosphorylase kinase delta: symbol CALM_PK; GeneID 801; GeneID 805; GeneID 808
- Calmodulin: symbol CaM; GeneID 810; GeneID 51806; GeneID 91860; GeneID 163688; GeneID WEB:0003070
- dapper, antagonist of beta-catenin, homolog : symbol DACTs; GeneID 51339; GeneID 168002; GeneID 147906
- Frizzled GPCRs: symbol Frizzled; GeneID 8321; GeneID 2535; GeneID 7976; GeneID 8322; GeneID 7855; GeneID 8323; GeneID 8324; GeneID 8325
- Actin: GeneID 60; GeneID 58; GeneID 59; GeneID 345651; GeneID 70; GeneID 71; GeneID 72
- par-6 partitioning defective 6 homologs : symbol PARD6; GeneID 50855; GeneID 84612; GeneID 84552
- Protein kinase C isosimes: symbol PRKC; GeneID 5579; GeneID 5581; GeneID 5580; GeneID 5578; GeneID 5590; GeneID 5588; GeneID 5583; GeneID 5584
- receptor-regulated Smads: symbol R_SMAD; GeneID 4088; GeneID 4087; GeneID 4089; GeneID 4086; GeneID 4090; GeneID 4093
- inhibitory Smads : symbol I_SMAD; GeneID 4091; GeneID 4092
- MAD and SMA homologs: symbol SMADs; GeneID TAU:F-329575; GeneID TAU:F-329536
- Heterotrimeric G proteins, beta subunits : symbol G_beta_proteins; GeneID 2783; GeneID 2782; GeneID 2784; GeneID 59345
- Heterotrimeric G proteins, gamma subunits : symbol G_gamma_proteins; GeneID 2790; GeneID 54331; GeneID 2791; GeneID 2785; GeneID 2786; GeneID 2788; GeneID 94235; GeneID 2787
- guanine nucleotide binding proteins  S subtype: symbol G_alpha__s_; GeneID 2778; GeneID 2774
- guanine nucleotde  binding proteins I type: symbol G_alpha__I_; GeneID 2781; GeneID 2775; GeneID 2780; GeneID 346562; GeneID 2770; GeneID 2773; GeneID 2771; GeneID 2779
- guanine nucleotide binding proteins Q type: symbol G_alpha__Q_; GeneID 2776; GeneID 9630; GeneID 2767; GeneID 2769
- guanine nucleotide binding proteins 12 type : symbol G_alpha__12_; GeneID 2768; GeneID 10672
- guanine-nucleotide binding proteins, alpha type: symbol G_alpha_proteins; GeneID WEB:0002962; GeneID WEB:0002963; GeneID WEB:0002964; GeneID WEB:0002965
- Heterotrimeric guanine nucleotide-binding proteins: symbol G_proteins; GeneID CEN:F-000003; GeneID CEN:F-000002; GeneID WEB:0002961
- SMAD specific E3 ubiquitin protein ligases 1 and 2: symbol SMURF1_2; GeneID 57154; GeneID 64750
- Casein kinase 1 isozymes: symbol CK1; GeneID 1452; GeneID 122011; GeneID 1453; GeneID 1454; GeneID 53944; GeneID 1455; GeneID 1456
- Nuclear factors of activated T-cells: symbol NFATs; GeneID 10725; GeneID 4772; GeneID 4773; GeneID 4775; GeneID 4776
- prickle homologs : symbol PRICKLEs; GeneID 144165; GeneID 166336; GeneID 4007; GeneID 29964
- Van gogh-like Drosophla homologs: symbol VANGL; GeneID 57216; GeneID 81839
- Dishevelled, dsh homolog: symbol DVL; GeneID 1856; GeneID 1857; GeneID 1855
- Lymphoid enhancer factor/T cell factor proteins: symbol LEF_TCFs; GeneID 51176; GeneID 6932; GeneID 83439; GeneID 6934
- Paired axial (PAX): symbol PAX; GeneID 5075; GeneID 5083; GeneID 7849; GeneID 5081; GeneID 5080; GeneID 5079; GeneID 5077; GeneID 5076
- Noncanonical WNTs: symbol Noncanonical_WNTs; GeneID 54361; GeneID 7474; GeneID 7481
- phospholipase C-beta isozymes: symbol PLC_beta; GeneID 23236; GeneID 5330; GeneID 5331; GeneID 5332
- Profilin homologs: symbol PFNs; GeneID 5216; GeneID 5217; GeneID 345456; GeneID 375189
- JNK1-3: symbol JNK; GeneID 5599; GeneID 5601; GeneID 5602
- Phospholipase C enzymes: symbol PLC; GeneID 5333; GeneID 5335; GeneID 5336; GeneID 51196; GeneID 23007; GeneID 89869; GeneID 9651; GeneID WEB:0003063
- WiNgless-Type: symbol WNT; GeneID 51384; GeneID 7471; GeneID 7472; GeneID 7473; GeneID 7475; GeneID 7476; GeneID 7477; GeneID 7478
- NonActive_MAP3K4: GeneID 4216
- NonActive_FZD5: GeneID 7855
- NonActive_LEG/TCF-BETA CATENIN: symbol NonActive_LEF_TCF_BETA_CATENIN; GeneID 1499; GeneID CEN:F-329940
- NonActive_MAP2K4: GeneID 6416
- NonActive_CTNNB1: GeneID 1499
- NonActive_LEF1: GeneID 51176
- NonActive_GNB2: GeneID 2783
- NonActive_DVL1: GeneID 1855
- NonActive_FZD4: GeneID 8322
- NonActive_CSNK1E: GeneID 1454
- NonActive_RHOU: GeneID 58480
- NonActive_NLK: GeneID 51701
- NonActive_NFATC2: GeneID 4773
- NonActive_RYK: GeneID 6259
- NonActive_GSK3B: GeneID 2932
- NonActive_TSC2: GeneID 7249
- NonActive_AXIN1: GeneID 8312
- NonActive_WNT1: GeneID 7471
- NonActive_MAP3K7: GeneID 6885
- NonActive_TCF7L2: GeneID 6934
- NonActive_CAMK-II (A-B-G-D): symbol NonActive_CAMK2
- NonActive_APC: GeneID 324
- NonActive_FZD2: GeneID 2535
- NonActive_CTNND1: GeneID 1500
- NonActive_beta catenin phosphrylation (pre-destruction complex): symbol NonActive_Axin_GSK3_; GeneID 2932; GeneID 324; GeneID 1499; GeneID 1452
- NonActive_RHOA: GeneID 387
- NonActive_PPP3 (Calcineurin) regulatory and catalytic subunits: symbol NonActive_PPP3__Calcineurin_
- NonActive_CDH1: GeneID 999
- NonActive_EP300: GeneID 2033
- NonActive_LRP6: GeneID 4040
- NonActive_PFN1: GeneID 5216
- NonActive_SET: GeneID 6418
- NonActive_filamentous actin: symbol NonActive_f_actin
- NonActive_DAAM1: GeneID 23002
- NonActive_ROR2: GeneID 4920
- NonActive_ARRB2: GeneID 409
- NonActive_myosin phosphatase: symbol NonActive_myosin_phosphatase
- NonActive_CDC42: GeneID 998
- NonActive_PFN2: GeneID 5217
- NonActive_RAC1: GeneID 5879
- NonActive_DVL3: GeneID 1857
- NonActive_PAK1: GeneID 5058
- NonActive_DVL2: GeneID 1856
- NonActive_ATF2: GeneID 1386
- NonActive_PTK7: GeneID 5754
- NonActive_PAX2: GeneID 5076
- NonActive_SMAD2: GeneID 4087
- NonActive_SMAD3: GeneID 4088
- NonActive_ROCK1: GeneID 6093
- NonActive_FRAT1: GeneID 10023
- NonActive_NFAT5: GeneID 10725
- NonActive_NFATC1: GeneID 4772
- NonActive_NFATC3: GeneID 4775
- NonActive_NFATC4: GeneID 4776
- NonActive_LRP5: GeneID 4041
- NonActive_Frizzled-LRP5/6 WNT receptor: symbol NonActive_FZ_LRP5_6; GeneID WEB:0002223; GeneID TAU:F-329505
- NonActive_PRKCB: GeneID 5579
- NonActive_PRKCE: GeneID 5581
- NonActive_PRKCD: GeneID 5580
- NonActive_PRKCA: GeneID 5578
- NonActive_PRKCZ: GeneID 5590
- NonActive_PRKCQ: GeneID 5588
- NonActive_PRKCH: GeneID 5583
- NonActive_PRKCI: GeneID 5584
- NonActive_PRKCG: GeneID 5582
- NonActive_PKN1: GeneID 5585
- NonActive_PRKD1: GeneID 5587
- NonActive_PRKD3: GeneID 23683
- NonActive_PKN2: GeneID 5586
- NonActive_ZMYND8: GeneID 23613
- NonActive_PRKCSH: GeneID 5589
- NonActive_PRICKLE1: GeneID 144165
- NonActive_CALML3: GeneID 810
- NonActive_CALML5: GeneID 51806
- NonActive_CALML4: GeneID 91860
- NonActive_CALML6: GeneID 163688
- NonActive_WNT16: GeneID 51384
- NonActive_WNT2: GeneID 7472
- NonActive_WNT3: GeneID 7473
- NonActive_WNT6: GeneID 7475
- NonActive_WNT7A: GeneID 7476
- NonActive_WNT7B: GeneID 7477
- NonActive_WNT8A: GeneID 7478
- NonActive_WNT8B: GeneID 7479
- NonActive_WNT10B: GeneID 7480
- NonActive_WNT2B: GeneID 7482
- NonActive_WNT9A: GeneID 7483
- NonActive_WNT9B: GeneID 7484
- NonActive_WNT10A: GeneID 80326
- NonActive_WNT5B: GeneID 81029
- NonActive_WNT3A: GeneID 89780
- NonActive_myosin II: symbol NonActive_myosin_II
- NonActive_MYL12A: GeneID 10627
- NonActive_MYL5: GeneID 4636
- NonActive_MYL10: GeneID 93408
- NonActive_MYL12B: GeneID 103910
- NonActive_MYL7: GeneID 58498
- NonActive_JUN: GeneID 3725
- NonActive_MAPK8: GeneID 5599
- NonActive_MAPK9: GeneID 5601
- NonActive_MAPK10: GeneID 5602
- NonActive_GNB1: GeneID 2782
- NonActive_GNB3: GeneID 2784
- NonActive_GNB4: GeneID 59345
- NonActive_GNG10: GeneID 2790
- NonActive_GNG2: GeneID 54331
- NonActive_GNG11: GeneID 2791
- NonActive_GNG3: GeneID 2785
- NonActive_GNG4: GeneID 2786
- NonActive_GNG7: GeneID 2788
- NonActive_GNG8: GeneID 94235
- NonActive_GNG5: GeneID 2787
- NonActive_GNG12: GeneID 55970
- NonActive_GNG13: GeneID 51764
- NonActive_GNGT1: GeneID 2792
- NonActive_GNGT2: GeneID 2793
- NonActive_ACTB: GeneID 60
- NonActive_ACTA1: GeneID 58
- NonActive_ACTA2: GeneID 59
- NonActive_ACTBL2: GeneID 345651
- NonActive_ACTC1: GeneID 70
- NonActive_ACTG1: GeneID 71
- NonActive_ACTG2: GeneID 72
- NonActive_CALM1: GeneID 801
- NonActive_CALM2: GeneID 805
- NonActive_CALM3: GeneID 808
- NonActive_WNT4: GeneID 54361
- NonActive_WNT5A: GeneID 7474
- NonActive_WNT11: GeneID 7481
- NonActive_VANGL2: GeneID 57216
- NonActive_VANGL1: GeneID 81839
- NonActive_FZD1: GeneID 8321
- NonActive_FZD3: GeneID 7976
- NonActive_FZD6: GeneID 8323
- NonActive_FZD7: GeneID 8324
- NonActive_FZD8: GeneID 8325
- NonActive_FZD9: GeneID 8326
- NonActive_FZD10: GeneID 11211
- NonActive_PLCD1: GeneID 5333
- NonActive_PLCG1: GeneID 5335
- NonActive_PLCG2: GeneID 5336
- NonActive_PLCE1: GeneID 51196
- NonActive_PLCH1: GeneID 23007
- NonActive_PLCZ1: GeneID 89869
- NonActive_PLCH2: GeneID 9651
- NonActive_GNAS: GeneID 2778
- NonActive_GNAL: GeneID 2774
- NonActive_GNAZ: GeneID 2781
- NonActive_GNAO1: GeneID 2775
- NonActive_GNAT2: GeneID 2780
- NonActive_GNAT3: GeneID 346562
- NonActive_GNAI1: GeneID 2770
- NonActive_GNAI3: GeneID 2773
- NonActive_GNAI2: GeneID 2771
- NonActive_GNAT1: GeneID 2779
- NonActive_GNAQ: GeneID 2776
- NonActive_GNA14: GeneID 9630
- NonActive_GNA11: GeneID 2767
- NonActive_GNA15: GeneID 2769
- NonActive_GNA12: GeneID 2768
- NonActive_GNA13: GeneID 10672
- NonActive_PLCB1: GeneID 23236
- NonActive_PLCB2: GeneID 5330
- NonActive_PLCB3: GeneID 5331
- NonActive_PLCB4: GeneID 5332
- mRNA_WNT5A: GeneID 7474
- mRNA_APC: GeneID 324
- mRNA_MMP2: GeneID 4313
- mRNA_MYC: GeneID 4609
- mRNA_WNT4: GeneID 54361
- mRNA_WNT1: GeneID 7471
- mRNA_SNAI2: GeneID 6591
- mRNA_CCND1: GeneID 595
- mRNA_WNT10B: GeneID 7480
- mRNA_WNT11: GeneID 7481
- mRNA_IGF2BP1: GeneID 10642
- mRNA_DKK1: GeneID 22943
- mRNA_GSK3B: GeneID 2932
- mRNA_CDX4: GeneID 1046
- mRNA_LEF1: GeneID 51176
- mRNA_TCF7: GeneID 6932
- mRNA_TCF7L1: GeneID 83439
- mRNA_TCF7L2: GeneID 6934
- mRNA_PTK7: GeneID 5754

Reactions
1. myosin II_containment: (nothing) => Active_myosin II
2. beta catenin phosphrylation (pre-destruction complex)_containment: Active_GSK3B + Active_APC + Active_CTNNB1 + Active_CSNK1A1 <=> Active_beta catenin phosphrylation (pre-destruction complex)
3. myosin phosphatase_containment: (nothing) => Active_myosin phosphatase
4. FOXO1-CEBPB_containment: (nothing) => Active_FOXO1-CEBPB
5. Catenin beta - E-cadherin_containment: Active_CTNNB1 + Active_CDH1 <=> Active_Catenin beta - E-cadherin
6. Frizzled-LRP5/6 WNT receptor_containment: (nothing) => Active_Frizzled-LRP5/6 WNT receptor
7. Tuberous sclerosis complex_containment: Active_TSC2 <=> Active_Tuberous sclerosis complex
8. SCF-beta-TrCP complex [cytosol]_containment: (nothing) => Active_SCF-beta-TrCP complex [cytosol]
9. Caseine Kinase 2_containment: (nothing) => Active_Caseine Kinase 2
10. KLHL12-Cullin-3 ubiquitin ligase _containment: (nothing) => Active_KLHL12-Cullin-3 ubiquitin ligase 
11. Nuclear factor kappa-B_containment: (nothing) => Active_Nuclear factor kappa-B
12. WNTs-Frizzled activated complex_containment: (nothing) => Active_WNTs-Frizzled activated complex
13. CAMK-II (A-B-G-D)_containment: (nothing) => Active_CAMK-II (A-B-G-D)
14. AP-1 Subtype II: cJun:ATF2_containment: Active_ATF2 + Active_JUN <=> Active_AP-1 Subtype II: cJun:ATF2
15. PPP3 (Calcineurin) regulatory and catalytic subunits_containment: (nothing) => Active_PPP3 (Calcineurin) regulatory and catalytic subunits
16. Calcium-Calmodulin complex_containment: Ca_2+ <=> Active_Calcium-Calmodulin complex
17. Protein phosphatase 2A_containment: Active_PPP2CA <=> Active_Protein phosphatase 2A
18. Protein kinase, cAMP-dependent_containment: (nothing) => Active_Protein kinase, cAMP-dependent
19. filamentous actin_containment: (nothing) => Active_filamentous actin
20. LEG/TCF-BETA CATENIN_containment: Active_CTNNB1 <=> Active_LEG/TCF-BETA CATENIN
21. Regulation_of_CDC42_on_MAP3K4_using_Physical Interaction (conformational transition): NonActive_MAP3K4 => Active_MAP3K4
   catalyst: Active_CDC42
22. Regulation_of_RAC1_on_MAP3K4_using_Physical Interaction (conformational transition): NonActive_MAP3K4 => Active_MAP3K4
   catalyst: Active_RAC1
23. Regulation_of_SCYL2_on_FZD5_using_Other: NonActive_FZD5 => Active_FZD5
   inhibitor: Active_SCYL2
24. Regulation_of_CALCOCO1_on_LEF/TCF-BETA CATENIN_using_Physical Interaction (conformational transition): NonActive_LEG/TCF-BETA CATENIN => Active_LEG/TCF-BETA CATENIN
   catalyst: Active_CALCOCO1
25. Regulation_of_MAP3K4_on_MAP2K4_using_Phosphorylation (phosphorylation): NonActive_MAP2K4 => Active_MAP2K4
   catalyst: Active_MAP3K4
26. Regulation_of_EP300_on_CTNNB1_using_Acetylation: NonActive_CTNNB1 => Active_CTNNB1
   catalyst: Active_EP300
27. Regulation_of_CREBBP_on_CTNNB1_using_Physical Interaction (conformational transition): NonActive_CTNNB1 => Active_CTNNB1
   inhibitor: Active_CREBBP
28. Regulation_of_FLNA_on_Actin polymerization_using_Other: Actin polymerization => Actin polymerization
   catalyst: Active_FLNA
29. Regulation_of_CSNK1A1_on_LEF1_using_Phosphorylation (phosphorylation): NonActive_LEF1 => Active_LEF1
   inhibitor: Active_CSNK1A1
30. Regulation_of_WNT-FZ_on_GNB2_using_Physical Interaction (conformational transition): NonActive_GNB2 => Active_GNB2
   catalyst: Active_WNTs-Frizzled activated complex
31. Regulation_of_PP2A_on_CTNNB1_using_Phosphorylation (phosphorylation): NonActive_CTNNB1 => Active_CTNNB1
   catalyst: Active_Protein phosphatase 2A
32. Regulation_of_SDC4_on_DVL1_using_Physical Interaction (conformational transition): NonActive_DVL1 => Active_DVL1
   catalyst: Active_SDC4
33. Regulation_of_NDP_on_FZD4_using_Physical Interaction (conformational transition): NonActive_FZD4 => Active_FZD4
   catalyst: Active_NDP
34. Regulation_of_ANKRD6_on_CSNK1E_using_Physical Interaction (conformational transition): NonActive_CSNK1E => Active_CSNK1E
   catalyst: Active_ANKRD6
35. Regulation_of_ANKRD6_on_DVL1_using_Physical Interaction (conformational transition): NonActive_DVL1 => Active_DVL1
   catalyst: Active_ANKRD6
36. Regulation_of_GRB2_on_RHOU_using_Physical Interaction (conformational transition): NonActive_RHOU => Active_RHOU
   catalyst: Active_GRB2
37. Regulation_of_MAP3K7_on_NLK_using_N/A: NonActive_NLK => Active_NLK
   catalyst: Active_MAP3K7
38. Regulation_of_MIR184_on_NFATC2_using_N/A: NonActive_NFATC2 => Active_NFATC2
   inhibitor: Active_MIR184
39. Regulation_of_MIR96_on_RYK_using_N/A: NonActive_RYK => Active_RYK
   inhibitor: Active_MIR96
40. Regulation_of_CSNK1A1_on_CTNNB1_using_Phosphorylation (phosphorylation): NonActive_CTNNB1 => Active_CTNNB1
   inhibitor: Active_CSNK1A1
41. Regulation_of_AKT1_on_GSK3B_using_Phosphorylation (phosphorylation): NonActive_GSK3B => Active_GSK3B
   inhibitor: Active_AKT1
42. Regulation_of_AKT1_on_TSC2_using_Phosphorylation (phosphorylation): NonActive_TSC2 => Active_TSC2
   inhibitor: Active_AKT1
43. Regulation_of_GSK3B_on_CTNNB1_using_Phosphorylation (phosphorylation): NonActive_CTNNB1 => Active_CTNNB1
   inhibitor: Active_GSK3B
44. Regulation_of_CSNK1A1_on_AXIN1_using_Phosphorylation (phosphorylation): NonActive_AXIN1 => Active_AXIN1
   catalyst: Active_CSNK1A1
45. Regulation_of_CDH1_on_CTNNB1_using_Physical Interaction (conformational transition): NonActive_CTNNB1 => Active_CTNNB1
   inhibitor: Active_CDH1
46. Regulation_of_FRAT1_on_GSK3B_using_Physical Interaction (conformational transition): NonActive_GSK3B => Active_GSK3B
   inhibitor: Active_FRAT1
47. Regulation_of_SCF-beta-TrCP_on_CTNNB1_using_Ubiquitination (ubiquitination): NonActive_CTNNB1 => Active_CTNNB1
   inhibitor: Active_SCF-beta-TrCP complex [cytosol]
48. Regulation_of_SIX3_on_WNT1_using_Other: NonActive_WNT1 => Active_WNT1
   inhibitor: Active_SIX3
49. Regulation_of_SIAH1_on_CTNNB1_using_Ubiquitination (ubiquitination): NonActive_CTNNB1 => Active_CTNNB1
   inhibitor: Active_SIAH1
50. Regulation_of_CAMK2_on_MAP3K7_using_Phosphorylation (phosphorylation): NonActive_MAP3K7 => Active_MAP3K7
   catalyst: Active_CAMK-II (A-B-G-D)
51. Regulation_of_CTBP1_on_TCF7L2_using_Physical Interaction (conformational transition): NonActive_TCF7L2 => Active_TCF7L2
   inhibitor: Active_CTBP1
52. Regulation_of_Ca/CaM_on_CAMK2_using_Physical Interaction (conformational transition): NonActive_CAMK-II (A-B-G-D) => Active_CAMK-II (A-B-G-D)
   catalyst: Active_Calcium-Calmodulin complex
53. Regulation_of_MIR135B_on_APC_using_N/A: NonActive_APC => Active_APC
   inhibitor: Active_MIR135B
54. Regulation_of_CTNND1_on_CSNK1E_using_Physical Interaction (conformational transition): NonActive_CSNK1E => Active_CSNK1E
   catalyst: Active_CTNND1
55. Regulation_of_WNT5A_on_FZD2_using_Physical Interaction (conformational transition): NonActive_FZD2 => Active_FZD2
   catalyst: Active_WNT5A
56. Regulation_of_SENP2_on_TCF7L2_using_Desumoylation: NonActive_TCF7L2 => Active_TCF7L2
   inhibitor: Active_SENP2
57. Regulation_of_IP3_on_Ca_2+_using_Other: Ca_2+ => Ca_2+
   catalyst: inositol 1,4,5-trisphosphate 
58. Regulation_of_CSNK1E_on_CTNND1_using_Phosphorylation (phosphorylation): NonActive_CTNND1 => Active_CTNND1
   catalyst: Active_CSNK1E
59. Regulation_of_TSC1-TSC2_on_Axin/GSK3 _using_Physical Interaction (conformational transition): NonActive_beta catenin phosphrylation (pre-destruction complex) => Active_beta catenin phosphrylation (pre-destruction complex)
   inhibitor: Active_Tuberous sclerosis complex
60. Regulation_of_RANBP2_on_TCF7L2_using_Sumoylation: NonActive_TCF7L2 => Active_TCF7L2
   catalyst: Active_RANBP2
61. Regulation_of_SMURF1_on_RHOA_using_Ubiquitination (ubiquitination): NonActive_RHOA => Active_RHOA
   inhibitor: Active_SMURF1
62. Regulation_of_MIR34A_on_WNT1_using_N/A: NonActive_WNT1 => Active_WNT1
   inhibitor: Active_MIR34A
63. Regulation_of_MIRLET7E_on_WNT1_using_N/A: NonActive_WNT1 => Active_WNT1
   inhibitor: Active_MIRLET7E
64. Regulation_of_Ca/CaM_on_PPP3 (Calcineurin)_using_Physical Interaction (conformational transition): NonActive_PPP3 (Calcineurin) regulatory and catalytic subunits => Active_PPP3 (Calcineurin) regulatory and catalytic subunits
   catalyst: Active_Calcium-Calmodulin complex
65. Regulation_of_Ca_2+_on_PPP3 (Calcineurin)_using_Other: NonActive_PPP3 (Calcineurin) regulatory and catalytic subunits => Active_PPP3 (Calcineurin) regulatory and catalytic subunits
   catalyst: Ca_2+
66. Regulation_of_CSNK1E_on_CDH1_using_Phosphorylation (phosphorylation): NonActive_CDH1 => Active_CDH1
   inhibitor: Active_CSNK1E
67. Regulation_of_DIXDC1_on_AXIN1_using_Physical Interaction (conformational transition): NonActive_AXIN1 => Active_AXIN1
   inhibitor: Active_DIXDC1
68. Regulation_of_AKT1_on_EP300_using_Phosphorylation (phosphorylation): NonActive_EP300 => Active_EP300
   catalyst: Active_AKT1
69. Regulation_of_DIXDC1_on_MAP3K4_using_Physical Interaction (conformational transition): NonActive_MAP3K4 => Active_MAP3K4
   inhibitor: Active_DIXDC1